Source: MetaCyc pathway diagram

Processes:
1. O2 + 2 a ferrocytochrome b5 + a [glycerolipid]-arachidonate + 2 H+ => 2 a ferricytochrome b5 + 2 H2O + a [glycerolipid]-(5Z,8Z,11Z,14Z,17Z)-icosapentaenoate
   catalysed by: acyl-lipid ω-3 desaturase

The pathway described above is: icosapentaenoate biosynthesis VI (fungi)

Identifier: PWY-6940
